MNXR135671: reaction in the MetaNetX namespace

Reaction: 9-ribosyl-trans-zeatin 5'-diphosphate + H2O = trans-Zeatin riboside monoiphosphate + phosphate
Not balanced or not checked.
Compounds:
- 9-ribosyl-trans-zeatin 5'-diphosphate (MNXM3721; chebi:87950), C15H20N5O11P2, charge -3, SMILES C/C(=C\CNC1=NC=NC2=C1N=CN2[C@@H]1O[C@H](COP(=O)([O-])OP(=O)([O-])[O-])[C@@H](O)[C@H]1O)CO
- H2O (WATER; mnx:WATER), H2O, charge 0, SMILES [H]O[H]
- trans-Zeatin riboside monoiphosphate (MNXM7819; seedM:cpd15135)
- phosphate (MNXM9; chebi:43474), HO4P, charge -2, SMILES [H]OP(=O)([O-])[O-]

The same reaction in each source database:
- ModelSEED rxn07853: H2O + trans-Zeatin riboside diphosphate = Phosphate + H+ + trans-Zeatin riboside monoiphosphate
